Phosphorylation signaling pathway of alternative splicing regulated by mechanical stress
Mechano-Regulation of Alternative Splicing. Huan Liu, et al. Curr Genomics. 2013 Mar;14(1):49-55. PMC3580779, F3

Phosphorylation signaling pathway of alternative splicing regulated by mechanical stress. In response to mechanical stimulation, Ca2+ influx is induced by Ca2+ channel. The pathways of CaMKII-TAK1-SAPKs and NF-κB-IL-6 and PKC are activated by Ca2+ influx, then regulate the alternative splicing of pre-mRNA. Integrins which are sensitive to mechanical stimulation, transmit mechanical signals into cells by ECM and activate FAK/ERK/MAPK path way which regulate alternative splicing directly or under help of RhoA/Rho-ROCK signaling. PI3K is another possible signaling that modulates alternative splicing in cells exposed to mechanical stress.
